Automatic matches of the figure's words to Homo sapiens gene names (unchecked): TAB2, TAB1, AMBRA1, PINK1, UVRAG, VMP1, HMGB1, TRAF6, USP13

Caption: Beclin 1, its protein interactions and its role in autophagy. Beclin 1 has been found to form part of different class III phosphatidylinositol 3-kinase (PI3K) complexes. Each complex consists of beclin 1, Vps34, Vps15 and Ambra1. ATG14L activates the complex and induces the formation of autophagosomes. UVRAG and ATG14L are present in mutually exclusive class III PI3K complexes and UVRAG and Bif-1 have been shown to activate the complex. UVRAG has also been shown to function in autophagosome maturation and endocytic trafficking possibly independent from its interaction with beclin 1. Rubicon has also been shown to bind beclin 1 and can inhibit autophagosome formation and maturation. TAB1/2, two upstream activators of the TAK1-IKK signaling pathway interact with beclin 1 and their dissociation seems to be necessary for autophagy induction. GAPR-1 can also bind beclin 1 and inhibit autophagy probably through beclin 1 tethering in the Golgi apparatus. Bcl-2/Bcl-XL can bind beclin 1 and inhibit autophagy. JNK1 phosphorylates Bcl-2 while DAPK phosphorylates beclin 1 and disrupt their interaction. Additionally, BH3-only proteins (tBid, Bad, BNIP3) or BH3 mimetics (ABT737) bind Bcl-2 and release beclin 1. Beclin 1 has also been found to be a substrate of caspases-3, 7 and 8 during apoptosis, in which cleavage of beclin 1 suppresses autophagy. Other beclin 1 interacting proteins that induce autophagy are PINK1 and VMP1. TRAF6 and USP13 have been shown to regulate beclin 1 ubiquitination. Survivin, an anti-apoptotic protein can also bind beclin 1 and regulate TRAIL induced apoptosis. NAF-1, a component of the IP3 receptor complex contributes to the interaction of Bcl-2 with beclin 1 at the ER[,-]. Proteins and drugs shown are color-coded according to their effect on autophagy. Red: Inhibits autophagy; Green: Induces autophagy; Yellow: Unknown.
Paper: Targeting autophagy in breast cancer. Paola Maycotte, et al. World J Clin Oncol. 2014 Aug 10;5(3):224-240. PMC4127596, F2
Pathway figure: Beclin 1, its protein interactions and its role in autophagy
